SynGO synapse annotation of Slc6a17
GO-CAM causal activity model. Organism: Rattus norvegicus.
Rationale: NTT4 transports neutral amino acids (submillimolar apparent affinity: proline, leucine and low millimolar apparent affinity: glutamine) in a Na+ dependent, Cl- independent manner. NTT4/SLC6A17 is a transmembrane protein localized to SVs that is highly homologous to the plasma membrane protein SLC6A15. To study the function of NTT4, a chimeric protein was expressed in HEK293T cells, which had the carboxyl terminus replaced with the corresponding region of SLC6A15 for a greater degree of plasma membrane localization (Fig.2). In this experimental system, the uptake of radiolabeled proline into HEK293T cells could be measured (Fig.3). This transport is dependent of extracellular sodium concentration, pH and membrane potential (Fig.4). The uptake of radiolabeled proline into HEK293T cells is inhibited by neutral amino acids (mainly leucine, methionine, proline, Fig.5). In PC12 cells, expressed wildtype NTT4 is mainly localized to vesicles and colocalizes with Synaptobrevin-2. Ca2+-dependent exocytosis was induced by ionomycin in the presence of 2.2mM calcium and under this conditions, NTT4-dependent proline transport into PC12 cells was enhanced. These findings indicate that NTT4 is coupled in part to the fusion of vesicles with the plasma membrane. NTT4 may be uniquely relevant during periods of intense neuronal activity.. Experimental description: The coding sequences for the rat isoforms of SLC6A15 (B0AT2/SBAT1) and SLC6A17 (NTT4/XT1) were amplified from rat brain cDNA...

Annotated activities:
1. activity of Slc6a17 [cell-based assay, immunodetection assay, knockout, over expression analysis, wide-field fluorescence microscopy: PMID 19147495]
   part of: protein catabolic process (occurs in synapse) [PMID 19147495]

Gene products: Slc6a17